Kinase: PRKD2 (protein kinase D2)
Organism: Homo sapiens
Source: PhosphoSitePlus kinase-substrate dataset
Notation: residue and position, then seven residues on each side, with modifiable residues in lower case

Substrates (17):
- ARFIP1 (ARF interacting protein 1): S100 LELVRKWsLNTYKCT in Arfaptin (in vivo and in vitro)
- CIB1 (calcium and integrin binding 1): S78 ERICRVFsTSPAKDS (in vivo and in vitro)
- CTTN (cortactin): S298 EKLAkHEsQQDyskG in HS1_rep (in vivo)
- HDAC5 (histone deacetylase 5): S498 RPLSRtQsSPLPQsP (in vitro)
- HDAC7 (histone deacetylase 7): S181 NPLLRKEsAPPsLRR (in vivo)
- IFNAR1 (interferon alpha and beta receptor subunit 1): S535 SSQTsQDsGNysNED (in vivo and in vitro)
- ITGB4 (integrin subunit beta 4): T1736 EFVSRTLttSGTLST (in vivo)
- MARK2 (microtubule affinity regulating kinase 2): S400 HkVQRsVsANPKQRR (in vivo)
- MFF (mitochondrial fission factor): S172 GQLVRNDsLWHRsDs in Miff (in vivo)
- PAK4 (p21 (RAC1) activated kinase 4): S99 MsVTRsNsLRRDsPP (in vivo and in vitro)
- PI4KB (phosphatidylinositol 4-kinase beta): S294 SNLKRtAsNPKVENE (in vivo and in vitro)
- PKD2 (polycystin 2, transient receptor potential cation channel): S801 SSLPRPMsSRSFPRs (in vivo)
- PRKD2 (protein kinase D2): S876 QGLAERIsVL_____ (in vitro)
- RIN1 (Ras and Rab interactor 1): S292 QLLRREssVGyRVPA (in vivo)
- SET (SET nuclear proto-oncogene): S171 KDLTKRSsQTQNKAs in NAP (in vivo and in vitro)
- SSH1 (slingshot protein phosphatase 1): S978 sPLKRSHsLAKLGSL (in vivo); S937 SNLtRssssDsIHsV (in vivo)
- VASP (vasodilator stimulated phosphoprotein): S239 GAKLRKVsKQEEASG (in vivo); S157 EHIERRVsNAGGPPA (in vivo); S322 TtLPRMkssssVttS (in vivo)
